Organism: Saccharomyces cerevisiae S288C
Location: Mitochondrion inner membrane; Multi-pass membrane protein
General function: Involved in transporter activity
Specific function: Transports C5-C7 oxodicarboxylates across the inner membranes of mitochondria. Can transport 2-oxoadipate, 2- oxoglutarate, adipate, glutarate, 2-oxopimelate, oxaloacetate, citrate and malate. The main physiological role is probably to supply 2-oxoadipate and 2-oxoglutarate from the mitochondrial matrix to the cytosol where they are used in the biosynthesis of lysine and glutamate, respectively, and in lysine catabolism

Metabolites
Oxoadipic acid; Oxoglutaric acid

Gene Ontology
Component: organelle membrane; organelle inner membrane; mitochondrial inner membrane; cell part; membrane
Function: binding; transporter activity
Process: transport; transmembrane transport; establishment of localization

References
PMID 9169875, PMID 11013234, PMID 14562106

Protein: Mitochondrial 2-oxodicarboxylate carrier 1 (ODC1, YPL134C, UniProt Q03028)